Chlorophyll (cpd01236) in ModelSEED biochemistry

formula C54H69MgN4O5R, charge 0, mass 878.0; SMILES *c1c(CC)c2[nH]c1=Cc1c(C=C)c(C)c3[n]1[Mg][n]1c(c(C)c4c1C(=c1[nH]c(c(C)c1CCC(=O)OC/C=C(\C)CCCC(C)CCCC(C)CCCC(C)C)=C3)C(C(=O)OC)=C4O)C=2

KEGG C01793; MetaCyc CHLOROPHYLL

Consumed in:
- H2O + Chlorophyll <=> Phytol + Chlorophyllide (rxn19302, EC 3.1.1.14)
- H2O + Chlorophyll <=> Phytol + chlorophyllide (rxn27764, EC 3.1.1.14)
- Chlorophyll <=> Phytol + Chlorophyllide (rxn30629)